# (3R)-3-hydroxy-2,3-dihydrotabersonine:acceptor oxidoreductase
KEGG reaction R11802

[Equation]
(3R)-3-Hydroxy-2,3-dihydrotabersonine + Acceptor <=> (3R)-3-Hydroxy-1,2-didehydro-2,3-dihydrotabersonine + Reduced acceptor

[Compounds]
Acceptor (C00028)
Reduced acceptor (C00030)
(3R)-3-Hydroxy-2,3-dihydrotabersonine (C21682, C21H26N2O3)
(3R)-3-Hydroxy-1,2-didehydro-2,3-dihydrotabersonine (C21683, C21H24N2O3)

[Substrate-product pairs]
(3R)-3-Hydroxy-2,3-dihydrotabersonine / (3R)-3-Hydroxy-1,2-didehydro-2,3-dihydrotabersonine (RC03499)

[Pathways]
Indole alkaloid biosynthesis (map00901)
Biosynthesis of secondary metabolites (map01110)

[Enzymes]
3-hydroxy-1,2-didehydro-2,3-dihydrotabersonine reductase (EC 1.1.99.41)

[Orthologs]
3-hydroxy-1,2-didehydro-2,3-dihydrotabersonine reductase (T3R, K22323)

[Cross-references]
RHEA: 55391
